Organism: Bacillus subtilis 168
Source: DBTBS 4.1

Genes
Genes Synonyms Direction Genome position Function COG ID
ggaA
- 3670035..3671375 COG0463M
ggaB
- 3667209..3669911 COG1887M

Operon evidence: Genome analysis
Reference: Freymond P-Ph, et al. (2006)

Promoters

Binding factor Regulation Location Absolute position Binding seq.(cis-element) Experimental evidence
SigA Promoter -59:+26 3672468..3672552 TGATGATTTACATTTTTAAAGAGCCTTAACTTTTATAGGAACATATGCTATTATTGTTTATTATTAATGGAACGTAAAAAATATG Freymond P-Ph, et al. (2006): PE

Terminator

Terminator sequence Absolute position Position from stop codon Free energy [kcal/mol] Downstream of
AAATGTTGGGAGAAGTTCTGCGAGACTTCTCTTTACTTTTTAAAAG
         >>>>>>>>      <<<<<<<<
3667151..3667172
37..58
-10.8
ggaB

Regulated operon: ggaAB
